Relations of Homo sapiens GP9 in Comparative Toxicogenomics Database, through Pathway Commons
Gene-to-gene relations here were derived automatically, often by joining two papers through a shared chemical. They need not mean that one gene acts on the other.

GP9 is affected by Arsenic [PMID 25304211]; benzene [PMID 19162166]; benzo[a]pyrene [PMID 27901495]; copper(II) sulfate [PMID 19549813]; doxorubicin [PMID 16404146]; endosulfan [PMID 26722802]; nickel sulfate [PMID 16780908]; tebuconazole [PMID 30458266]; triclosan [PMID 34523531].
GP9 is in a complex with GP1BA [PMID 14681455, 16293600, 23336709, 25297919]; GP5 [PMID 14681455, 16293600, 23336709, 25297919]; VWF.